L-arginine biosynthesis in Escherichia coli O17:K52:H18 (strain UMN026 / ExPEC)

Class: Amino-acid biosynthesis

Regulator: Arginine repressor, gene argR (ECUMN_3711), UniProt B7NDL5
  Location: Cytoplasm
  Function: Regulates arginine biosynthesis genes.

Sub-pathway: L-ornithine from N(2)-acetyl-L-ornithine (linear)
Step 1 of 1: Acetylornithine deacetylase, gene argE (ECUMN_4488), UniProt B7NFQ7, EC 3.5.1.16
  N(2)-acetyl-L-ornithine + H2O = L-ornithine + acetate [RHEA:15941]
  Cofactors: Zn(2+), Co(2+), glutathione
  Location: Cytoplasm
  Evidence for the pathway: by sequence model

Sub-pathway: L-arginine from L-ornithine and carbamoyl phosphate
Step 1 of 3: Ornithine carbamoyltransferase, gene argI (ECUMN_4786), UniProt B7NGI6, EC 2.1.3.3
  carbamoyl phosphate + L-ornithine = L-citrulline + phosphate + H(+) [RHEA:19513]
  Location: Cytoplasm
  Evidence for the pathway: by sequence model
Step 2 of 3: Argininosuccinate synthase, gene argG (ECUMN_3653), UniProt B7NDF7, EC 6.3.4.5
  L-citrulline + L-aspartate + ATP = 2-(N(omega)-L-arginino)succinate + AMP + diphosphate + H(+) [RHEA:10932]
  Location: Cytoplasm
  Evidence for the pathway: by sequence model
Step 3 of 3: Argininosuccinate lyase, gene argH (ECUMN_4491), UniProt B7NFR0, EC 4.3.2.1
  2-(N(omega)-L-arginino)succinate = fumarate + L-arginine [RHEA:24020]
  Location: Cytoplasm
  Evidence for the pathway: by sequence model
